NRF2-Related Epigenetic Modifications in Cardiac and Vascular Complications of Diabetes Mellitus
NRF2-Related Epigenetic Modifications in Cardiac and Vascular Complications of Diabetes Mellitus. Jie Wang, et al. Front Endocrinol (Lausanne). 2021;12:598005. PMC8269153, F2

NRF2-related possibly epigenetic mechanisms in diabetic cardiac complications. Inactivation of the Sirt1/NRF2/HO-1 pathway by miR-34a might cause ER stress in diabetic myocardial I/R injury. miR-24-3p might activate NRF2 by inhibiting the expression of Keap1 to exert an anti-apoptosis effect in diabetic myocardial I/R injury. CPDT can activate the NRF2/HO-1 pathway by inhibiting miR-503 to reduce oxidative stress in DCM. Methylation of the nfe212 promoter might inactivate NRF2 and its downstream targets SREBP-1c and FAS to cause lipid accumulation in DCM. NRF2, nuclear factor erythroid 2-related factor 2; miR, microRNA; Sirt1, Sirtuin1; HO-1, heme oxygenase-1; SREBP-1c, Sterol regulatory element-binding transcription factor 1c; FAS, fatty acid synthase; CPDT, 5,6-dihydrocyclopenta-1,2-dithiole-3-thione; Keap1, Kelch-like ECH-associated protein 1; ER, endoplasmic reticulum.

Text mining of the figure suggests these Homo sapiens genes: SIRT1, KEAP1, FAS
